# TGFB1 (transforming growth factor beta 1) (part 2 of 8)

Organism: Homo sapiens
Source: CollecTRI2
Regulator class: candidate transcription cofactor
Content: signed links from curated resources and from text mining of abstracts (ExTRI2); counts in brackets are statements of an increase or a decrease

Activated targets, continued:
- CRP: ExTRI2 (7 up, 4 down); PMID 2170518, 1711512, 25900303, 10198351, 1711003, 16054705, 34166564
- CRTC1: ExTRI2; PMID 23362262
- CRTC2: ExTRI2 (2 up, 0 down); PMID 30154246, 23362262
- CRYAB: ExTRI2 (16 up, 2 down); PMID 11196363, 17261280, 10476788, 12649267, 36110098, 33666830, 32184320
- CSF1 (colony stimulating factor 1): ExTRI2 (23 up, 4 down); PMID 9278333, 8048485, 27526034, 36517023, 15137062, 35431291, 10503948, 7804125 and 6 more
- CSF1R: ExTRI2 (11 up, 1 down); PMID 19505996, 25088194, 8985146, 17332318, 8930403, 8490168, 19934330, 7544639 and 1 more
- CSN3 (casein kappa): ExTRI2; PMID 15509648
- CSNK2A2: ExTRI2 (2 up, 1 down); PMID 11737584, 14647065, 12427123
- CSPG4: ExTRI2 (7 up, 1 down); PMID 29274061, 36674693, 24311432, 30501829, 26944560, 11824373, 36918759, 30666536 and 1 more
- CSRNP1 (cysteine and serine rich nuclear protein 1): ExTRI2 (4 up, 0 down); PMID 23996749
- CSRP1: ExTRI2 (2 up, 0 down); PMID 16735029, 24036928
- CSRP2: ExTRI2 (8 up, 0 down); PMID 16735029, 18387947, 38041233, 36414118, 24674138
- CST3: ExTRI2 (8 up, 4 down); PMID 16521186, 15509901, 20926009, 2241983, 11803549, 37445705, 33683760, 37591407 and 2 more
- CSTF2: ExTRI2 (2 up, 0 down); PMID 36113752
- CTCF: ExTRI2 (2 up, 0 down); PMID 34643340, 12524457
- CTDSP2: ExTRI2; PMID 26063197
- CTDSPL: ExTRI2; PMID 26063197
- CTF1: ExTRI2 (9 up, 0 down); PMID 8939900, 9295299, 8543151
- CTHRC1: ExTRI2 (11 up, 0 down); PMID 26238209, 21667528, 36923925, 29357417, 36640227, 15618538, 22590977, 31185973 and 1 more
- CTLA4: ExTRI2 (11 up, 1 down); PMID 24688023, 32411136, 11390478, 35073416, 16517699, 29218244, 12370347, 24705559 and 4 more
- CTNNB1: ExTRI2 (124 up, 28 down); PMID 20592463, 25175023, 28750181, 20843298, 25722217, 28081738, 29620286, 32706136 and 126 more
- CTNND1: ExTRI2 (4 up, 2 down); PMID 20592463, 31125560, 23936352, 32603782, 35934314
- CTSB: ExTRI2 (6 up, 1 down); PMID 22384200, 23222509, 10805215, 28495172, 17552911, 11177576
- CTSS: ExTRI2 (4 up, 3 down); PMID 33683760, 31115520, 17209037
- CTSV: ExTRI2; PMID 23287360
- CUL4A (cullin 4A): ExTRI2 (3 up, 0 down); PMID 28902348
- CUX1: ExTRI2 (7 up, 1 down); PMID 16357536, 15950902, 21471005, 17668048, 18313863, 28405678, 20848487, 28955913 and 3 more
- CX3CL1: ExTRI2 (8 up, 6 down); PMID 20511186, 15321787, 33503283, 26867675, 30940161, 23142052, 23604552, 28523566 and 1 more
- CX3CR1: ExTRI2 (11 up, 1 down); PMID 20570721, 12446007, 30948201, 26449606, 28791023, 23142052, 23604552, 28256515 and 1 more
- CXCL12: ExTRI2 (22 up, 10 down); PMID 20629320, 12775566, 31951966, 16835250, 27010148, 27669436, 24584347, 16792547 and 19 more
- CXCL13: ExTRI2 (12 up, 0 down); PMID 37520560, 25267627, 29526821, 36217194, 27062724, 28570278, 37815865, 30232328 and 2 more
- CXCL16: ExTRI2 (5 up, 1 down); PMID 23891907, 22290877, 30584359
- CXCL8 (C-X-C motif chemokine ligand 8): ExTRI2 (80 up, 33 down); PMID 16720864, 16541418, 9507205, 9844046, 15975819, 28383711, 10190694, 27121053 and 68 more
- CXCL9: ExTRI2 (2 up, 0 down); PMID 37471168, 31083544, 36387055
- CXCR2: ExTRI2; PMID 24023680
- CXCR3: ExTRI2 (5 up, 3 down); PMID 32273499, 24481989, 37042759, 11154210, 22906987
- CXCR4: ExTRI2 (64 up, 3 down); PMID 10975862, 15804293, 35853880, 23002206, 18357387, 11754360, 20154716, 23856244 and 49 more
- CXCR5: ExTRI2 (6 up, 1 down); PMID 34991160, 37888952, 31274389, 19144318, 32221997
- CXCR6: ExTRI2 (2 up, 0 down); PMID 20331977, 30584359
- CYBB: ExTRI2 (17 up, 1 down); PMID 24981855, 36145170, 30076848, 29723859, 20548261, 26617806, 33050491, 22568654 and 9 more
- CYGB: ExTRI2 (2 up, 4 down); PMID 32330605, 14647402, 19188864, 18714394
- CYLD: ExTRI2; PMID 28751569
- CYP11A1: ExTRI2 (9 up, 2 down); PMID 2791974, 18511507, 21826657, 15749814, 8536609, 25057110, 7895901, 8623837 and 2 more
- CYP19A1: ExTRI2 (33 up, 33 down); PMID 1613432, 20003198, 8476758, 33512728, 10715546, 25057110, 12960046, 28708530 and 30 more
- CYP24A1: ExTRI2 (5 up, 2 down); PMID 24825850, 9868284, 9071474, 30970352, 36586010, 35116885
- CYP26B1: ExTRI2; PMID 21249211
- CYP27A1: ExTRI2 (2 up, 0 down); PMID 15708352
- CYP27B1: ExTRI2 (5 up, 0 down); PMID 28978148, 17290304
- CYSLTR1: ExTRI2 (5 up, 0 down); PMID 15316508, 28088523, 22734808
- DAAM1: ExTRI2; PMID 37562219
- DAB2: ExTRI2 (6 up, 4 down); PMID 26769181, 23285117, 15734730, 37021069, 27398911, 21762377, 24819169, 20666606 and 3 more
- DACT1: ExTRI2 (4 up, 0 down); PMID 29136762, 27714812, 33723425
- DAO: ExTRI2; PMID 35867736
- DAPK1: ExTRI2; PMID 19903843, 15260889, 30460377
- DBNL: ExTRI2; PMID 34331017
- DCSTAMP: ExTRI2; PMID 24519885
- DCTN6: ExTRI2 (37 up, 13 down); PMID 15066998, 9924195, 10613355, 19236751, 12027954, 12114632, 26450989, 23944957 and 42 more
- DCX: ExTRI2; PMID 34116709
- DDIT3: ExTRI2 (6 up, 2 down); PMID 33127435, 35607370, 32512939, 30059670, 34993544, 23434502
- DDIT4: ExTRI2 (4 up, 0 down); PMID 34614448
- DDR1 (discoidin domain receptor tyrosine kinase 1): ExTRI2 (4 up, 0 down); PMID 27720259, 28904079, 17898001
- DDR2: ExTRI2 (8 up, 1 down); PMID 31805124, 21477649, 16087782, 24787381, 22832484, 36614028
- DEFB4A: ExTRI2 (7 up, 0 down); PMID 27396269, 20006664
- DES: ExTRI2 (19 up, 5 down); PMID 21832980, 19089797, 19323784, 28719898, 24349218, 28214865, 12767042, 18202193 and 13 more
- DGAT1: ExTRI2; PMID 23996730
- DIABLO (diablo IAP-binding mitochondrial protein): ExTRI2; PMID 37522329
- DIO3 (iodothyronine deiodinase 3): ExTRI2 (2 up, 0 down); PMID 22823995
- DKK2: ExTRI2 (2 up, 0 down); PMID 21312269
- DLD: ExTRI2; PMID 28910321
- DLG1: ExTRI2 (3 up, 0 down); PMID 25451261
- DLG4: ExTRI2; PMID 30539409
- DLL1 (delta like canonical Notch ligand 1): ExTRI2; PMID 9882480, 12218417
- DLX1: ExTRI2 (2 up, 0 down); PMID 31298493, 27593933
- DLX2: ExTRI2 (2 up, 0 down); PMID 26799321, 25651912
- DMP1: ExTRI2 (8 up, 2 down); PMID 12489180, 36643268, 36643229, 33068710, 16458025, 18442933, 31196201, 33429580 and 1 more
- DNER: ExTRI2 (2 up, 0 down); PMID 37373228, 37294884
- DNM1L: ExTRI2 (2 up, 0 down); PMID 36566000, 35377925
- DNM3OS: ExTRI2; PMID 31694982
- DNMT1: ExTRI2 (21 up, 10 down); PMID 23789939, 35328422, 21980391, 27405758, 27124111, 34504806, 28285987, 30362530 and 13 more
- DNMT3A: ExTRI2 (12 up, 3 down); PMID 28285987, 27405758, 31603936, 12471017, 25544767, 26818357, 29770951, 21980391 and 5 more
- DOCK2: ExTRI2 (5 up, 0 down); PMID 34710342, 35584329, 36883952
- DOCK4 (dedicator of cytokinesis 4): ExTRI2 (2 up, 0 down); PMID 25644601
- DOCK5: ExTRI2; PMID 34216686
- DOT1L: ExTRI2; PMID 35986422
- DPP10: ExTRI2; PMID 34431147
- DPP7: ExTRI2; PMID 7609915
- DPT: ExTRI2 (2 up, 1 down); PMID 10233760, 28679947, 36012487, 34094025
- DSG2: ExTRI2; PMID 31051180
- DSP: ExTRI2 (6 up, 0 down); PMID 17929179, 29402961, 11850808, 1560038, 32387379, 31196201, 18630704
- DSPP: ExTRI2 (9 up, 7 down); PMID 20173182, 12489180, 15353247, 33068710, 11116156, 29535349, 25636278, 16458025 and 5 more
- DST: ExTRI2 (2 up, 0 down); PMID 26146544, 1401998
- DSTN: ExTRI2; PMID 34559579
- DUOX1: ExTRI2; PMID 32764116
- DUOXA1: ExTRI2; PMID 32764116
- DUSP1: ExTRI2 (8 up, 0 down); PMID 23449457, 22810097, 17848599, 20228065, 22823229, 8545112
- DUSP10: ExTRI2; PMID 37476896, 27050915
- DUSP16: ExTRI2; PMID 37476896
- DUSP18: ExTRI2; PMID 37476896
- DUSP21: ExTRI2; PMID 37476896
- DUSP26: ExTRI2 (2 up, 0 down); PMID 36053282
- DUSP6: ExTRI2; PMID 37476896
- DUSP7: ExTRI2; PMID 37476896
- DUSP8: ExTRI2; PMID 37476896
- DVL1 (dishevelled segment polarity protein 1): ExTRI2; PMID 29158503
- DVL3: ExTRI2 (2 up, 0 down); PMID 21980461
- DYNC1H1: ExTRI2; PMID 19674192
- E2F1: ExTRI2 (8 up, 4 down); PMID 19022773, 34521301, 7831315, 33495833, 19811448, 28789423, 23902294, 33363620 and 4 more
- EBP: ExTRI2; PMID 33298536
- ECE1: ExTRI2; PMID 12808033
- EDA: ExTRI2 (34 up, 1 down); PMID 24739758, 17331445, 29729706, 29422602, 24962218, 21541575, 29506630, 29506626 and 18 more
- EDN1: ExTRI2 (116 up, 3 down); PMID 16083721, 8982748, 15838328, 12764024, 22736605, 7736658, 34326372, 17376964 and 76 more
- EDN3: ExTRI2; PMID 8301929
- EDNRA (endothelin receptor type A): ExTRI2; PMID 24590287
- EED: ExTRI2; PMID 25264103
- EEF2: ExTRI2 (4 up, 0 down); PMID 20837011, 25993439
- EFNA2: ExTRI2; PMID 33892176
- EFNB2 (ephrin B2): ExTRI2 (4 up, 1 down); PMID 24457954, 35982034, 34711831, 16430858, 25209249
- EGFL7: ExTRI2; PMID 30872612
- EGFR: ExTRI2 (68 up, 14 down); PMID 19751964, 7556448, 7986746, 29215776, 19261001, 3496959, 2613750, 23872073 and 54 more
- EGR1: ExTRI2 (59 up, 4 down); PMID 28720506, 26922429, 19088428, 12457461, 11973359, 27280798, 28411025, 18772333 and 35 more
- EGR2: ExTRI2 (8 up, 2 down); PMID 21514423, 28687085, 37752256, 11906205, 35513123, 18209054, 37958504, 29025069
- EGR3: ExTRI2 (6 up, 0 down); PMID 23906810, 32544250, 18209054, 33215816, 15604209
- EHF: ExTRI2 (2 up, 0 down); PMID 26297757
- EHMT2: ExTRI2 (6 up, 0 down); PMID 28278257, 26444031
- EIF2A: ExTRI2 (4 up, 0 down); PMID 30059670, 34993544
- EIF2AK2: ExTRI2 (3 up, 1 down); PMID 18322238, 7628537
- EIF3A: ExTRI2 (2 up, 0 down); PMID 28322466
- EIF3I: ExTRI2; PMID 16155408, 22460930
- EIF3J: ExTRI2 (12 up, 0 down); PMID 27453280, 25592322, 26612348, 29926601, 26464640, 26821114, 27556497, 27052575
- EIF4EBP1: ExTRI2 (11 up, 0 down); PMID 19834456, 23175522, 28318921, 18068336, 26565025, 37143206, 22879939, 21302298
- ELAVL1: ExTRI2; PMID 27658983, 36071042
- ELK1: ExTRI2 (4 up, 0 down); PMID 18772333, 17440079, 24278749, 31498891, 31094056
- ELK3: ExTRI2 (6 up, 1 down); PMID 32218827, 12896968
- ELN: ExTRI2, GOA (138 up, 8 down); PMID 8074694, 1573852, 15191913, 20367772, 21284555, 20472273, 22068323, 17209135 and 73 more
- ELSPBP1 (epididymal sperm binding protein 1): ExTRI2; PMID 22829926
- EMILIN1: ExTRI2 (3 up, 1 down); PMID 30354220, 11012893, 31615030, 35275699
- EN1: ExTRI2; PMID 34259830
- ENG: ExTRI2, SIGNOR (40 up, 2 down); PMID 21146604, 11263983, 12009422, 22941949, 20156938, 9722311, 12228247, 11164421 and 77 more
- ENPP1: ExTRI2, SIGNOR (14 up, 3 down); PMID 20930330, 8040311, 23420746, 24157151, 12757929, 7479785, 21471198, 33149203 and 3 more
- ENTPD1 (ectonucleoside triphosphate diphosphohydrolase 1): ExTRI2 (17 up, 1 down); PMID 32319705, 29426578, 28680754, 36240436, 33488292, 31205451, 28526759, 29236227 and 3 more
- EP300: ExTRI2 (8 up, 0 down); PMID 17559085, 23303459, 15818659, 21401758, 37597774, 23419524
- EPAS1: ExTRI2 (2 up, 4 down); PMID 34724959, 23946285, 21057546
- EPB41L3: ExTRI2 (2 up, 0 down); PMID 26300315, 37373330
- EPB41L5: ExTRI2 (3 up, 0 down); PMID 30814110, 18794329
- EPDR1: ExTRI2; PMID 35872017
- EPHA4: ExTRI2; PMID 29101386
- EPHB1: ExTRI2 (13 up, 5 down); PMID 31358027, 32368295, 27541934, 10997694, 25109503, 10608465, 10580747, 11401854 and 7 more
- EPHB2: ExTRI2 (3 up, 0 down); PMID 25257729, 35338010, 17540773
- EPHX2: ExTRI2; PMID 35509835
- EPS8: ExTRI2; PMID 16773716
- ERBB4: ExTRI2 (4 up, 0 down); PMID 29102563, 27913625
- ERBIN: ExTRI2 (2 up, 1 down); PMID 22116522, 24142719, 35628669
- ERCC1 (ERCC excision repair 1, endonuclease non-catalytic subunit): ExTRI2; PMID 28918673
- ERF: ExTRI2; PMID 9765209
- ERG: ExTRI2 (2 up, 0 down); PMID 25139621, 18644201
- ERN1: ExTRI2 (4 up, 2 down); PMID 35975910, 36918544, 30610118, 29074489, 36849929
- ESM1: ExTRI2; PMID 16078232
- ETS1: ExTRI2 (19 up, 2 down); PMID 24185710, 30004628, 11453539, 34867089, 30840274, 15225617, 31189885, 15854510 and 8 more
- EXO1: ExTRI2 (2 up, 0 down); PMID 38126949
- EXOC1: ExTRI2; PMID 31495494
- EZH2: ExTRI2 (7 up, 4 down); PMID 33992624, 31266808, 34531686, 30539787, 35994849, 34040893, 37095942, 28332284 and 3 more
- EZR: ExTRI2 (2 up, 0 down); PMID 17370040, 32028718, 15596224, 29599290
- F11R: ExTRI2 (3 up, 3 down); PMID 36162632, 22647687, 31650345
- F12: ExTRI2 (6 up, 0 down); PMID 20142324, 14602768
- F13A1: ExTRI2 (2 up, 0 down); PMID 11438463
- F2R: ExTRI2 (8 up, 0 down); PMID 27566553, 34815755, 37172885, 10457264
- F2RL1: ExTRI2 (12 up, 8 down); PMID 19852794, 21471103, 21546388, 16757188, 37108600, 31434318, 15482468, 17597495
- F3: ExTRI2 (7 up, 0 down); PMID 29949655, 22771387, 22286157
- FABP1: ExTRI2 (2 up, 0 down); PMID 8858565
- FABP2 (fatty acid binding protein 2): ExTRI2 (2 up, 0 down); PMID 8858565, 17290010
- FAM13A: ExTRI2 (4 up, 1 down); PMID 29239766, 34210319, 28197372, 34105356
- FAM215A (family with sequence similarity 215 member A): ExTRI2; PMID 21185211, 38116552
- FAM3C: ExTRI2 (4 up, 0 down); PMID 30887707, 23285117, 24894631, 24819169, 37056931
- FANCD2: ExTRI2; PMID 28114741
- FAP: ExTRI2 (32 up, 0 down); PMID 19747910, 33494271, 24727589, 25994578, 21491083, 32953710, 36702194, 28697174 and 13 more
- FASN: ExTRI2 (3 up, 1 down); PMID 29621540, 7750569, 29475397, 25284588
- FAT1 (FAT atypical cadherin 1): ExTRI2; PMID 35720420
- FBLN2: ExTRI2 (5 up, 0 down); PMID 19609566, 22391036, 26051800, 30118321, 17951404
- FBLN5 (fibulin 5): ExTRI2 (18 up, 0 down); PMID 16837650, 18341572, 27531748, 12021267, 15231070, 25238572, 18713838, 18339882 and 4 more
- FBN1 (fibrillin 1): ExTRI2 (19 up, 2 down); PMID 37021273, 23324989, 15849235, 14661032, 31010590, 17180598, 27893734, 14550395 and 11 more
- FBN2: ExTRI2 (2 up, 0 down); PMID 24529509, 20195245, 18006876
- FBXO31: ExTRI2; PMID 31680332
- FBXO32: ExTRI2 (2 up, 1 down); PMID 25997968, 24798237, 22190307, 29465067, 20065949, 23766498, 22815045
- FBXO6: ExTRI2; PMID 32409323
- FCGR1A: ExTRI2 (3 up, 1 down); PMID 1895756, 8383719, 9754580, 12707335
- FCGR3A: ExTRI2 (25 up, 1 down); PMID 2139455, 1309559, 7526045, 9112264, 1653804, 8666430, 20545975, 1531473 and 7 more
- FCGRT: ExTRI2; PMID 32038538
- FCRL3 (Fc receptor like 3): ExTRI2; PMID 19494275
- FDPS: ExTRI2; PMID 29337059
- FECH: ExTRI2; PMID 11248690
- FEN1: ExTRI2 (2 up, 0 down); PMID 31402791
- FERMT1: ExTRI2 (3 up, 0 down); PMID 14634021, 34814915
- FERMT2 (FERM domain containing kindlin 2): ExTRI2 (8 up, 0 down); PMID 30245857, 25724625, 33761308, 21325030, 33348602
- FFAR3: ExTRI2; PMID 37019194
- FGF1: ExTRI2 (3 up, 1 down); PMID 34326372, 20592463, 11037874, 8347352, 12209558
- FGF14: ExTRI2; PMID 31488543
- FGF18: ExTRI2 (4 up, 0 down); PMID 14726474, 36542062, 15804568, 19116522, 35202822
- FGF2: ExTRI2 (79 up, 7 down); PMID 12032227, 11874241, 17637743, 11168939, 11451924, 8602397, 22265793, 11076793 and 53 more
- FGF23: ExTRI2 (3 up, 1 down); PMID 29518087, 30852297, 35604403
- FGF4: ExTRI2; PMID 15505202
- FGF9 (fibroblast growth factor 9): ExTRI2 (3 up, 1 down); PMID 11518409, 24904415, 14704367, 25041895, 23797050
- FGFR1: ExTRI2, GOA (8 up, 2 down); PMID 26451614, 26334633, 27862334, 29085059, 9792792, 20009833, 20009832, 12648559 and 5 more
- FGFR2: ExTRI2 (5 up, 0 down); PMID 9792792, 12648559, 32130565, 11874241, 26334633, 31027181, 28088441
- FGFR4: ExTRI2 (5 up, 0 down); PMID 29490293, 15844596, 12041672
- FHL2: ExTRI2 (10 up, 0 down); PMID 31927599, 20460358, 29771425, 29193729, 25125695, 25596251, 21826055, 16311053 and 2 more
- FKBP10: ExTRI2 (3 up, 0 down); PMID 26039104, 29673351, 16333983
- FKBP1AP3: ExTRI2 (2 up, 0 down); PMID 37865975
- FLG: ExTRI2 (3 up, 0 down); PMID 9792792, 33621359, 34484176
- FLNA: ExTRI2; PMID 30666536
- FLOT1: ExTRI2; PMID 35869758
- FLOT2: ExTRI2; PMID 26576674
- FLT1: ExTRI2 (11 up, 1 down); PMID 14657382, 16038269, 20631490, 19668241, 34610279, 15253713, 30235859, 19369239
- FLT4 (fms related receptor tyrosine kinase 4): ExTRI2 (3 up, 0 down); PMID 29995950, 37973852, 19301310
- FMNL2: ExTRI2; PMID 27706677
- FMNL3: ExTRI2 (2 up, 0 down); PMID 28198387
- FMO3: ExTRI2; PMID 35856022
- FMOD: ExTRI2 (9 up, 0 down); PMID 33288795, 28127105, 16123076, 19906824, 27212030, 20214815, 15749935, 35635083 and 1 more
- FN1: ExTRI2 (1479 up, 48 down); PMID 8344991, 33058867, 16309585, 28507335, 16327498, 8617876, 9690207, 28592228 and 1199 more
- FNDC1: ExTRI2 (3 up, 0 down); PMID 16098131, 26762409
- FNDC3B: ExTRI2; PMID 29180690
- FNDC4: ExTRI2; PMID 38021165
- FOS: ExTRI2 (70 up, 11 down); PMID 8013086, 9103392, 19620067, 9515031, 29130097, 1310322, 7698248, 3152424 and 55 more
- FOSB: ExTRI2 (5 up, 0 down); PMID 1417179, 27604827, 21258411
- FOSL1: ExTRI2 (3 up, 0 down); PMID 11896591, 37183231, 15069677
- FOSL2: ExTRI2 (4 up, 0 down); PMID 24258247, 25375657, 37662889, 30086463, 33668422, 20039427
- FOXA1: ExTRI2 (5 up, 0 down); PMID 15562441, 35897813
- FOXC1: ExTRI2 (5 up, 1 down); PMID 16403239, 12408963, 22528667, 34298004, 28684636, 22991501
- FOXC2: ExTRI2 (5 up, 0 down); PMID 21816755, 25556265, 27189906, 17537911, 37802966, 20713713
- FOXH1: ExTRI2 (2 up, 0 down); PMID 9858566, 15737749, 9702197
- FOXJ1: ExTRI2 (2 up, 0 down); PMID 17051618
- FOXK1: ExTRI2 (2 up, 0 down); PMID 27882939, 27223064
- FOXL2: ExTRI2; PMID 36846934
- FOXM1: ExTRI2 (6 up, 2 down); PMID 30378114, 22982677, 31879190, 33179861, 25700356, 15610763
- FOXN2 (forkhead box N2): ExTRI2; PMID 30320371
- FOXO1: ExTRI2 (9 up, 2 down); PMID 31601652, 34419603, 26518453, 18780765, 33199631, 26815406, 24269635, 30590718 and 7 more
- FOXO3: ExTRI2 (13 up, 8 down); PMID 11694570, 24962339, 17051618, 32169420, 33372984, 33251198, 37343898, 25503443 and 13 more
- FOXP1: ExTRI2 (4 up, 0 down); PMID 21683954, 25238089, 34150019
- FOXP3: ExTRI2 (333 up, 21 down); PMID 17695668, 17548603, 26163261, 18427164, 19701891, 34615735, 32598969, 17475784 and 250 more
- FOXQ1: ExTRI2 (3 up, 0 down); PMID 25955104, 25287361, 21285253, 29923283, 20717954, 36078038
- FOXS1 (forkhead box S1): ExTRI2 (3 up, 0 down); PMID 34825776
- FPR2: ExTRI2 (3 up, 2 down); PMID 26188508, 15240683, 15271420, 14603463, 24120851
- FRZB: ExTRI2; PMID 9920730
- FSCN1: ExTRI2 (17 up, 0 down); PMID 24235142, 30542700, 26269751, 21914811, 27787561, 35367835
- FSD1: ExTRI2; PMID 25256711
- FSHR: ExTRI2 (9 up, 0 down); PMID 15537865, 19535790, 12801997, 15269104, 27882941, 20639315
- FSTL1: ExTRI2 (24 up, 4 down); PMID 32813021, 23395958, 28495857, 12502727, 29916090, 26765958, 20506332, 35932064 and 13 more
- FSTL3: ExTRI2 (12 up, 0 down); PMID 17395406, 12645077, 11571638, 11948405, 11274757, 11739004, 34127963
- FTO: ExTRI2; PMID 36058192
- FURIN: ExTRI2 (22 up, 0 down); PMID 9109442, 31936902, 11448947, 31336100, 33174447, 11424093, 12097169, 35746781 and 6 more
- FUT1 (fucosyltransferase 1 (H blood group)): ExTRI2; PMID 29130097
- FUT4: ExTRI2; PMID 28423676
- FUT7: ExTRI2 (3 up, 0 down); PMID 11046029, 16127157
- FUT8: ExTRI2 (4 up, 2 down); PMID 28982386, 33608773, 24919657, 34093861
- FXR1 (FMR1 autosomal homolog 1): ExTRI2 (2 up, 0 down); PMID 20491901
- FXYD1: ExTRI2; PMID 26410457
- FXYD5: ExTRI2 (3 up, 0 down); PMID 31867269, 31746425
- FYN: ExTRI2 (5 up, 4 down); PMID 24068671, 11236902, 32051399, 21220918, 33325804
- FZD2: ExTRI2 (2 up, 0 down); PMID 28057611, 26087010
- FZD6: ExTRI2; PMID 21980461
- FZD7: ExTRI2 (4 up, 0 down); PMID 28736081, 27574697, 35854234
- FZD8: ExTRI2 (5 up, 0 down); PMID 26849959, 28057611, 21980461, 36156078
- G6PC1: ExTRI2; PMID 28069811
- G6PD: ExTRI2 (6 up, 0 down); PMID 31814893, 7750569, 8600161
- GAB1: ExTRI2 (2 up, 0 down); PMID 37179212
- GAB2 (GRB2 associated binding protein 2): ExTRI2; PMID 28881624
- GABARAPL1: ExTRI2; PMID 34681055
- GABRA6: ExTRI2; PMID 21412780
- GADD45A: ExTRI2; PMID 9218130, 28444170, 26655928
- GADD45B: ExTRI2 (22 up, 0 down); PMID 23329662, 14630914, 15546867, 12933797, 12456654, 17230504, 8700517, 20069132 and 6 more
- GAPDH: ExTRI2 (3 up, 1 down); PMID 19144047, 37017854, 7544639, 18753077, 9628323, 16340238, 1698783
- GAPLINC: ExTRI2 (3 up, 0 down); PMID 31447565
- GAS2: ExTRI2; PMID 8612686
- GAS6 (growth arrest specific 6): ExTRI2 (2 up, 0 down); PMID 22072012
- GAST: ExTRI2; PMID 15292219
- GATA4 (GATA binding protein 4): ExTRI2 (11 up, 1 down); PMID 15883211, 16720723, 19353247, 18500484, 19543315, 18158919, 27599506, 24885948
- GCG: ExTRI2; PMID 16025000
- GCK: ExTRI2; PMID 14653626
- GDF11: ExTRI2; PMID 31818357, 15169878, 27304512, 25534870, 28647906, 31181098, 33764670, 21248112
- GDF15: ExTRI2 (27 up, 4 down); PMID 35884930, 31097328, 34117368, 10618379, 24136234, 28880265, 27918822, 26655928 and 65 more
- GDF3: ExTRI2 (2 up, 0 down); PMID 34671716, 18823971, 17030617
- GDF5: ExTRI2 (2 up, 0 down); PMID 18569021, 17516126, 16508114
- GDF6: ExTRI2 (3 up, 0 down); PMID 26150894, 34671716, 34247498, 24442880, 25069775
- GDF9: ExTRI2; PMID 17310850, 33824958, 35013061, 29221447, 24270394, 10443672, 9858711
- GDNF: ExTRI2 (6 up, 2 down); PMID 34326372, 31936902, 31461442, 25658940, 12935687, 8883950, 15129118, 8808409
- GFAP: ExTRI2 (39 up, 5 down); PMID 9537840, 8170537, 15509901, 18419760, 31183597, 15078546, 8391585, 22936401 and 29 more
- GFPT2: ExTRI2; PMID 29760045
- GFRA1: ExTRI2 (2 up, 0 down); PMID 11512671, 17953664
- GGPS1: ExTRI2; PMID 31105844
- GGT1: ExTRI2 (2 up, 0 down); PMID 15283992
- GH1: ExTRI2 (2 up, 1 down); PMID 8497272, 9030592, 2670976, 1618868
- GIPC1: ExTRI2 (2 up, 0 down); PMID 32447051
- GJA1 (gap junction protein alpha 1): ExTRI2 (95 up, 16 down); PMID 25560303, 26202915, 19781809, 28245135, 26186970, 18406048, 16442184, 31666990 and 60 more
- GJA3 (gap junction protein alpha 3): ExTRI2 (6 up, 0 down); PMID 33850101, 31175668, 29507100
- GKN2: ExTRI2; PMID 17595528
- GLA: ExTRI2 (27 up, 0 down); PMID 20016942, 20157612, 25550698, 9862705, 11385614, 14635047, 17978583, 19168593 and 5 more
- GLB1: ExTRI2 (6 up, 0 down); PMID 10757810, 12915391, 31397957, 14580871, 10082664, 12419465, 11060295
- GLDN: ExTRI2; PMID 31615030
- GLI1: ExTRI2 (21 up, 4 down); PMID 25046848, 36230980, 27158358, 24726458, 24622053, 30536311, 23563640, 17638910 and 10 more
- GLI2: ExTRI2 (22 up, 8 down); PMID 36230980, 32038994, 20660365, 32544250, 33081566, 22395235, 25009639, 33615977 and 21 more
- GLS: ExTRI2 (6 up, 2 down); PMID 26771232, 20639536, 35563778, 29222329, 32519817, 28970582
- GNRH1: ExTRI2 (11 up, 1 down); PMID 24588206, 14670985, 9370212, 8940390, 10462120, 12065890, 12065923, 9322226 and 5 more
- GOLGA5: ExTRI2; PMID 35879965
- GOSR1: ExTRI2; PMID 28955913
- GPC3: ExTRI2; PMID 1555588
- GPD1: ExTRI2; PMID 7750569, 10028916
- GPER1: ExTRI2; PMID 34714484
- GPHA2: ExTRI2 (8 up, 0 down); PMID 25333702, 36775967, 9489948, 9009105
- GPHB5: ExTRI2 (4 up, 0 down); PMID 10964912, 11023284
- GPI: ExTRI2 (2 up, 0 down); PMID 7790775
- GPIHBP1: ExTRI2; PMID 28986359
- GPM6B: ExTRI2 (2 up, 0 down); PMID 30372567
- GPR15: ExTRI2; PMID 23661644, 28423340
- GPR83: ExTRI2; PMID 18479351
- GPRC5B: ExTRI2; PMID 31104767
- GPX1 (glutathione peroxidase 1): ExTRI2 (7 up, 1 down); PMID 22307228, 31358027, 11260395, 28102840
- GPX2: ExTRI2; PMID 36142758
- GRB2: ExTRI2 (2 up, 0 down); PMID 30087284, 25445394, 28846982, 32296328
- GREM1: ExTRI2 (27 up, 2 down); PMID 26141517, 31533776, 26495794, 18455002, 17403698, 16582577, 33197448, 24633904 and 21 more
- GREM2: ExTRI2 (2 up, 1 down); PMID 34422900, 36443839, 33144675
- GRIN1: ExTRI2; PMID 32907546
- GRIN2B: ExTRI2; PMID 30539409
- GRK2: ExTRI2 (5 up, 1 down); PMID 19385060, 16121194, 34852209
- GSC: ExTRI2; PMID 9702197
- GSDMA: ExTRI2; PMID 17471240
- GSK3A: ExTRI2 (2 up, 0 down); PMID 28318921
- GSK3B: ExTRI2 (17 up, 4 down); PMID 37859694, 18952601, 26242865, 31102891, 28342867, 33931588, 31888636, 26092126 and 15 more
- GSTCD: ExTRI2; PMID 24058608
- GTSE1: ExTRI2; PMID 33880590
- GUSB: ExTRI2 (3 up, 0 down); PMID 9712070, 10623678, 16194844
- GYPA: ExTRI2 (3 up, 0 down); PMID 11807814, 1895756
- H19: ExTRI2 (9 up, 2 down); PMID 30014520, 33672311, 20427289, 32813021, 29403287, 27633578, 27073719, 7512497 and 3 more
- HAMP: ExTRI2 (16 up, 1 down); PMID 16330325, 17187402, 27129231, 33982327, 21873546, 27922109, 25505291, 22723983 and 4 more
- HAND2: ExTRI2; PMID 23342164, 30509963
- HAPLN1: ExTRI2 (2 up, 1 down); PMID 34724589, 9074941, 34966673
- HAS1: ExTRI2 (30 up, 1 down); PMID 19234339, 27696338, 26005723, 14676202, 21454487, 16642399, 26362177, 23123404 and 13 more
- HAS2: ExTRI2 (39 up, 4 down); PMID 17707370, 27574697, 31437481, 26005723, 16540432, 23108409, 16733556, 19858184 and 32 more
- HAS3: ExTRI2 (4 up, 2 down); PMID 26005723, 27092721, 14676202, 20048602, 28445938, 11851874
- HAVCR2: ExTRI2 (17 up, 0 down); PMID 26789128, 25608525, 23213314, 27439518, 29179486, 21621846, 37894310, 17096021 and 2 more
- HAX1: ExTRI2; PMID 37352750
- HBA1: SIGNOR (2 up, 0 down); PMID 8142649
- HBA2: ExTRI2; PMID 11248690
- HBB: SIGNOR (2 up, 0 down); PMID 8142649
- HBE1: ExTRI2; PMID 2804370
- HBEGF: ExTRI2 (13 up, 0 down); PMID 16828470, 17407446, 23787814, 15562026, 10544013, 26800359, 30354220, 17055226 and 4 more
- HBG1: ExTRI2; PMID 14594506, 9133617
- HCP5: ExTRI2; PMID 31131047
- HDAC1: ExTRI2 (2 up, 0 down); PMID 27747000, 21364650
- HDAC2: ExTRI2 (4 up, 1 down); PMID 27396813, 35084460, 19553350, 35917869, 27571418
- HDAC3: ExTRI2 (6 up, 1 down); PMID 26432290, 37951958, 37007585, 33024274, 32495908, 37345556
- HDAC4: ExTRI2 (3 up, 1 down); PMID 21324893, 27054781, 27571418, 29483552
- HDAC6: ExTRI2 (6 up, 0 down); PMID 28271209, 32888405, 26763233
- HDAC8: ExTRI2; PMID 30358439
- HDAC9: ExTRI2 (2 up, 0 down); PMID 32977608, 28271209
- HDC: ExTRI2; PMID 35031480
- HDGF: ExTRI2 (2 up, 0 down); PMID 19913322, 31078734, 21751366
- HEPHL1: ExTRI2 (4 up, 0 down); PMID 11971895, 21593157, 15327904
- HERC5: ExTRI2; PMID 37144417
- HES1: ExTRI2 (19 up, 2 down); PMID 14638857, 29076551, 20017807, 27908834, 27075926, 27499032, 36793762, 20833210 and 12 more
- HES5: ExTRI2 (3 up, 0 down); PMID 28428712, 30336218, 29393435
- HEY1: ExTRI2 (5 up, 1 down); PMID 27499032, 36793762, 27908834, 15207708, 16412614, 27809299, 14976548
- HEY2: ExTRI2; PMID 26036783
- HHAT: ExTRI2; PMID 31177096
- HIF1A: ExTRI2 (44 up, 4 down); PMID 30911653, 23761672, 23623921, 21209004, 31529118, 27385728, 26324850, 37116255 and 37 more
- HIP1: ExTRI2; PMID 25082541
- HIPK2: ExTRI2 (5 up, 0 down); PMID 23565059, 27890429, 28318631, 25421593, 27941951, 29053518
- HIPK3: ExTRI2; PMID 34239356
- HIRA: ExTRI2 (3 up, 0 down); PMID 30232404
- HIVEP2: ExTRI2; PMID 19448624, 20617112
- HIVEP3: ExTRI2; PMID 20732416
- HK2: ExTRI2 (8 up, 2 down); PMID 30070319, 32598969, 30209190, 34963461, 37179292, 36635651, 31848318
- HLA-E (major histocompatibility complex, class I, E): ExTRI2; PMID 29926278
- HLA-G (major histocompatibility complex, class I, G): ExTRI2 (11 up, 2 down); PMID 26627200, 26983758, 10455994, 36972789, 21725493, 25961490, 30802770, 8845303 and 1 more
- HLF: ExTRI2; PMID 34991659
- HMGA1: ExTRI2 (8 up, 4 down); PMID 11056164, 28393241, 25572132, 31814893, 34513822
- HMGA2 (high mobility group AT-hook 2): ExTRI2 (16 up, 2 down); PMID 19288218, 22241470, 25218351, 32577156, 23950932, 24342608, 30194979, 33325135 and 7 more
- HMGB1: ExTRI2 (15 up, 1 down); PMID 15374849, 34445093, 32117622, 18079410, 33522686, 30370641, 30526602, 25992646 and 4 more
